Target: GPANK1
Organism: Homo sapiens
Identifier: O95872
Protein name: G patch domain and ankyrin repeat-containing protein 1

Regulation collected from pathway and interaction resources:
- AR (Androgen receptor) regulates transcription of GPANK1 [HTRIdb; PMID 20610535]
- FOXP3 (Forkhead box protein P3) regulates transcription of GPANK1 [HTRIdb; PMID 20554955]
- MYC (Myc proto-oncogene protein) regulates transcription of GPANK1 [HTRIdb; PMID 18414489]
- Transcription factors without a cited paper, each regulates transcription of GPANK1: E2F4 [ENCODE-proximal, PAZAR, RegNetwork, TRED, DoRothEA confidence A]
- Binding partners, no direction known: APP [HINT, InnateDB; PMID 21244100, 21832049]; CCDC184 [HuRI, IntAct; PMID 25416956, 32296183]; CCDC85B [HPRD, SPIKE; PMID 16189514]; LZTS2 [HuRI, IntAct; PMID 21516116, 32296183]; TRIM23 [HuRI, InnateDB, IntAct; PMID 25416956, 31515488, 32296183]; TRIM27 [HuRI, IntAct; PMID 25416956, 31515488, 32296183]; TTC19 [HINT, HuRI, IntAct; PMID 33961781, 32296183]

Intercellular roles and location: intracellular